isospaglumic acid
organism not stated, Comparative Toxicogenomics Database, MeSH C027172

Interactions in context:
- [2-(phosphonomethyl)pentanedioic acid binds to and results in decreased activity of FOLH1 protein] which results in increased abundance of isospaglumic acid (PMID 19895667)
- isospaglumic acid binds to and results in increased activity of GRM2 protein (PMID 19887067)
- isospaglumic acid binds to and results in increased activity of GRM3 protein (PMID 19887067)
